MNXR115550: histone deacetylase

Reaction: acetate + a [histone]-L-lysine = N(6)-acetyl-L-lysine residue + H2O
Mass and charge balanced.
Compounds:
- acetate (MNXM26; chebi:30089), C2H3O2, charge -1, SMILES CC(=O)[O-]
- a [histone]-L-lysine (MNXM729234; metacycM:Histone-L-lysine), C6H13N2O*2, charge 1, SMILES [*]N[C@@H](CCCC[NH3+])C([*])=O
- N(6)-acetyl-L-lysine residue (MNXM726992; chebi:61930), C8H14N2O2*2, charge 0, SMILES [*]N[C@@H](CCCCNC(C)=O)C([*])=O
- H2O (WATER; mnx:WATER), H2O, charge 0, SMILES [H]O[H]
EC numbers: 3.5.1.98 (histone deacetylase)

The same reaction in each source database:
- MetaCyc 3.5.1.98-RXN: a [histone]-N6-acetyl-L-lysine + H2O => a [histone]-L-lysine + acetate
